BioModels MODEL0404023805: Nutsch2005_phototaxis_noncyc_attractant_dark (part 6 of 6)

Publication: PMID 17708428

A quantitative model of the switch cycle of an archaeal flagellar motor and its sensory control, Nutsch et al, Biophys. J. 2005 ( 16192281 ) and del Rosario et al, IET Syst. Biol. 2007 ( 17708428 ). This is the non-cyclic model for spontaneous simulations used in creating Figure 5C of del Rosario 2007. The value plotted in the figure is ks*A_43(t)/max(ks*A_43(t)), where ks is a model parameter. In the figure, the asymmetric model with 10% and 50% increase in parameter R_cw are compared with data for spontaneous, repellent and attractant stimuli.
There are 5 SBML models provided:
spontaneous simulations (all light parameters Iuv, Ibl and Ior are zero)
repellent dark (sensor via SRII but with Ibl = 0)
repellent light (sensor via SRII)
attractant dark (sensor via SRI but with Iuv=Ior=0)
attractant light (sensor via SRI)
The 5 SBML files are "symmetric" models since the parameters in the clockwise and counter-clockwise directions are equal. For the asymmetric simulations in Figure 5c, parameter R_cw must be increased 10% and 50%.
We provide the following Matlab code to plot figure 5c using the Systems Biology Toolbox:
---- begining of Matlab code
myodeoptions = odeset('AbsTol', 1e-10, 'RelTol', 1e-8);
dark1 = linspace(0, 2, 1000);
lighton = linspace(2, 2+0.02, 100);
dark2 = linspace(2+0.02, 60, 1000);
%for spontaneous, no need to separate since all dark
tspan = [dark1,lighton(2:end),dark2(2:end)];
sbmodspont = SBmodel('Nutsch2005_phototaxis_noncyc_spont.xml');
sbmodrepdark = SBmodel('Nutsch2005_phototaxis_noncyc_rep_dark.xml');
sbmodreplight = SBmodel('Nutsch2005_phototaxis_noncyc_rep_light.xml');
sbmodattdark = SBmodel('Nutsch2005_phototaxis_noncyc_att_dark.xml');
sbmodattlight = SBmodel('Nutsch2005_phototaxis_noncyc_att_light.xml');
R_cw_nominal = SBparameters(sbmodspont, 'R_cw');
R_cw_10inc = R_cw_nominal + 0.1*R_cw_nominal;
R_cw_50inc = R_cw_nominal + 0.5*R_cw_nominal;
sbmodspont10 = SBparameters(sbmodspont, 'R_cw', R_cw_10inc);
sbmodspont50 = SBparameters(sbmodspont, 'R_cw', R_cw_50inc);
clear sbmodspont
sbmodrepdark10 = SBparameters(sbmodrepdark, 'R_cw', R_cw_10inc);
sbmodreplight10 = SBparameters(sbmodreplight, 'R_cw', R_cw_10inc);
sbmodrepdark50 = SBparameters(sbmodrepdark, 'R_cw', R_cw_50inc);
sbmodreplight50 = SBparameters(sbmodreplight, 'R_cw', R_cw_50inc);
clear sbmodrepdark sbmodreplight
sbmodattdark10 = SBparameters(sbmodattdark, 'R_cw', R_cw_10inc);
sbmodattlight10 = SBparameters(sbmodattlight, 'R_cw', R_cw_10inc);
sbmodattdark50 = SBparameters(sbmodattdark, 'R_cw', R_cw_50inc);
sbmodattlight50 = SBparameters(sbmodattlight, 'R_cw', R_cw_50inc);
clear sbmodattdark sbmodattlight
%Asymmetric Spontaneous Simulations, 10% increase in parameter R_cw
sboutput_spont_Rcw10 = SBsimulate(sbmodspont10, 'ode15s', tspan, [], myodeoptions);
%Asymmetric Spontaneous Simulations, 50% increase in parameter R_cw
sboutput_spont_Rcw50 = SBsimulate(sbmodspont50, 'ode15s', tspan, [], myodeoptions);
%Asymmetric Repellent Simulations, 10% increase in parameter R_cw
sboutput_rep_dark1_Rcw10 = SBsimulate(sbmodrepdark10, 'ode15s', dark1, [], myodeoptions);
initcondafterdark1 = sboutput_rep_dark1_Rcw10.statevalues(end,:);
sboutput_rep_light_Rcw10 = SBsimulate(sbmodreplight10, 'ode15s', lighton, initcondafterdark1, myodeoptions);
initcondafterlight = sboutput_rep_light_Rcw10.statevalues(end,:);
sboutput_rep_dark2_Rcw10 = SBsimulate(sbmodrepdark10, 'ode15s', dark2, initcondafterlight, myodeoptions);
%Asymmetric Repellent Simulations, 50% increase in parmaeter R_cw
sboutput_rep_dark1_Rcw50 = SBsimulate(sbmodrepdark50, 'ode15s', dark1, [], myodeoptions);
initcondafterdark1 = sboutput_rep_dark1_Rcw50.statevalues(end,:);
sboutput_rep_light_Rcw50 = SBsimulate(sbmodreplight50, 'ode15s', lighton, initcondafterdark1, myodeoptions);
initcondafterlight = sboutput_rep_light_Rcw50.statevalues(end,:);
sboutput_rep_dark2_Rcw50 = SBsimulate(sbmodrepdark50, 'ode15s', dark2, initcondafterlight, myodeoptions);
%Asymmetric Attractant Simulations, 10% increase in parameter R_cw
sboutput_att_dark1_Rcw10 = SBsimulate(sbmodattdark10, 'ode15s', dark1, [], myodeoptions);
initcondafterdark1 = sboutput_att_dark1_Rcw10.statevalues(end,:);
sboutput_att_light_Rcw10 = SBsimulate(sbmodattlight10, 'ode15s', lighton, initcondafterdark1, myodeoptions);
initcondafterlight = sboutput_att_light_Rcw10.statevalues(end,:);
sboutput_att_dark2_Rcw10 = SBsimulate(sbmodattdark10, 'ode15s', dark2, initcondafterlight, myodeoptions);
%Asymmetric Attractant Simulations, 50% increase in parameter R_cw
sboutput_att_dark1_Rcw50 = SBsimulate(sbmodattdark50, 'ode15s', dark1, [], myodeoptions);
initcondafterdark1 = sboutput_att_dark1_Rcw50.statevalues(end,:);
sboutput_att_light_Rcw50 = SBsimulate(sbmodattlight50, 'ode15s', lighton, initcondafterdark1, myodeoptions);
initcondafterlight = sboutput_att_light_Rcw50.statevalues(end,:);
sboutput_att_dark2_Rcw50 = SBsimulate(sbmodattdark50, 'ode15s', dark2, initcondafterlight, myodeoptions);
A44cwindex = stateindexSB(sbmodspont10, 'A_cw43');
A44ccwindex = stateindexSB(sbmodspont10, 'A_ccw43');
ks_cw = SBparameters(sbmodspont10, 'ks_cw');
ks_cc = SBparameters(sbmodspont10, 'ks_cc');
yfig5cspontRcw10 = (sboutput_spont_Rcw10.statevalues(:, A44cwindex)*ks_cw + sboutput_spont_Rcw10.statevalues(:, A44ccwindex)*ks_cc) / ...
max(sboutput_spont_Rcw10.statevalues(:, A44cwindex)*ks_cw + sboutput_spont_Rcw10.statevalues(:, A44ccwindex)*ks_cc);
yfig5cspontRcw50 = (sboutput_spont_Rcw50.statevalues(:, A44cwindex)*ks_cw + sboutput_spont_Rcw50.statevalues(:, A44ccwindex)*ks_cc) / ...
max(sboutput_spont_Rcw50.statevalues(:, A44cwindex)*ks_cw + sboutput_spont_Rcw50.statevalues(:, A44ccwindex)*ks_cc);
A44cwindex = stateindexSB(sbmodrepdark10, 'A_cw43');
A44ccwindex = stateindexSB(sbmodrepdark10, 'A_ccw43');
ks_cw = SBparameters(sbmodrepdark10, 'ks_cw');
ks_cc = SBparameters(sbmodrepdark10, 'ks_cc');
tfig5crepRcw10 = [sboutput_rep_dark1_Rcw10.time(:)', sboutput_rep_light_Rcw10.time(:)', sboutput_rep_dark2_Rcw10.time(:)'];
A44cwrepRcw10 = [sboutput_rep_dark1_Rcw10.statevalues(:, A44cwindex);
sboutput_rep_light_Rcw10.statevalues(:, A44cwindex);
sboutput_rep_dark2_Rcw10.statevalues(:, A44cwindex)];
A44ccwrepRcw10 = [sboutput_rep_dark1_Rcw10.statevalues(:, A44ccwindex);
sboutput_rep_light_Rcw10.statevalues(:, A44ccwindex);
sboutput_rep_dark2_Rcw10.statevalues(:, A44ccwindex)];
yfig5crepRcw10 = (A44cwrepRcw10*ks_cw + A44ccwrepRcw10*ks_cc) / ...
max(A44cwrepRcw10*ks_cw + A44ccwrepRcw10*ks_cc);
tfig5crepRcw50 = [sboutput_rep_dark1_Rcw50.time(:)', sboutput_rep_light_Rcw50.time(:)', sboutput_rep_dark2_Rcw50.time(:)'];
A44cwrepRcw50 = [sboutput_rep_dark1_Rcw50.statevalues(:, A44cwindex);
sboutput_rep_light_Rcw50.statevalues(:, A44cwindex);
sboutput_rep_dark2_Rcw50.statevalues(:, A44cwindex)];
A44ccwrepRcw50 = [sboutput_rep_dark1_Rcw50.statevalues(:, A44ccwindex);
sboutput_rep_light_Rcw50.statevalues(:, A44ccwindex);
sboutput_rep_dark2_Rcw50.statevalues(:, A44ccwindex)];
yfig5crepRcw50 = (A44cwrepRcw50*ks_cw + A44ccwrepRcw50*ks_cc) / ...
max(A44cwrepRcw50*ks_cw + A44ccwrepRcw50*ks_cc);
A44cwindex = stateindexSB(sbmodattdark10, 'A_cw43');
A44ccwindex = stateindexSB(sbmodattdark10, 'A_ccw43');
ks_cw = SBparameters(sbmodattdark10, 'ks_cw');
ks_cc = SBparameters(sbmodattdark10, 'ks_cc');
tfig5cattRcw10 = [sboutput_att_dark1_Rcw10.time(:)', sboutput_att_light_Rcw10.time(:)', sboutput_att_dark2_Rcw10.time(:)'];
A44cwattRcw10 = [sboutput_att_dark1_Rcw10.statevalues(:, A44cwindex);
sboutput_att_light_Rcw10.statevalues(:, A44cwindex);
sboutput_att_dark2_Rcw10.statevalues(:, A44cwindex)];
A44ccwattRcw10 = [sboutput_att_dark1_Rcw10.statevalues(:, A44ccwindex);
sboutput_att_light_Rcw10.statevalues(:, A44ccwindex);
sboutput_att_dark2_Rcw10.statevalues(:, A44ccwindex)];
yfig5cattRcw10 = (A44cwattRcw10*ks_cw + A44ccwattRcw10*ks_cc) / ...
max(A44cwattRcw10*ks_cw + A44ccwattRcw10*ks_cc);
tfig5cattRcw50 = [sboutput_att_dark1_Rcw50.time(:)', sboutput_att_light_Rcw50.time(:)', sboutput_att_dark2_Rcw50.time(:)'];
A44cwattRcw50 = [sboutput_att_dark1_Rcw50.statevalues(:, A44cwindex);
sboutput_att_light_Rcw50.statevalues(:, A44cwindex);
sboutput_att_dark2_Rcw50.statevalues(:, A44cwindex)];
A44ccwattRcw50 = [sboutput_att_dark1_Rcw50.statevalues(:, A44ccwindex);
sboutput_att_light_Rcw50.statevalues(:, A44ccwindex);
sboutput_att_dark2_Rcw50.statevalues(:, A44ccwindex)];
yfig5cattRcw50 = (A44cwattRcw50*ks_cw + A44ccwattRcw50*ks_cc) / ...
max(A44cwattRcw50*ks_cw + A44ccwattRcw50*ks_cc);
figure
plot(tfig5crepRcw10, yfig5crepRcw10, 'y', 'linewidth', 2)
hold on
plot(tfig5crepRcw50, yfig5crepRcw50, 'k')
legend('R_{cw} increased 10%', 'R_{cw} increased 50%')
plot(sboutput_spont_Rcw10.time, yfig5cspontRcw10, 'y', 'linewidth', 2)
plot(sboutput_spont_Rcw50.time, yfig5cspontRcw50, 'k')
plot(tfig5cattRcw10, yfig5cattRcw10, 'y', 'linewidth', 2)
plot(tfig5cattRcw50, yfig5cattRcw50, 'k')
grid on
myaxis = axis; axis([0 60 0 1.2])
text(1, 1.1, 'repellent'); text(10, 1.1, 'spontaneous'); text(25, 1.1, 'attractant')
xlabel('time, s'); y

716. Start_ccwtoR_ccw1: Start_ccw => R_ccw1
   modifiers: Esum_ccw (lowers the rate), E_ccw1
   rate = Start_ccw * kstop_cc * E_ccw1 / Esum_ccw
   with kstop_cc = 2.48
717. Start_cwtoR_cw2: Start_cw => R_cw2
   modifiers: Esum_cw (lowers the rate), E_cw2
   rate = Start_cw * kstop_cw * E_cw2 / Esum_cw
   with kstop_cw = 2.48
718. Start_ccwtoR_ccw2: Start_ccw => R_ccw2
   modifiers: Esum_ccw (lowers the rate), E_ccw2
   rate = Start_ccw * kstop_cc * E_ccw2 / Esum_ccw
   with kstop_cc = 2.48
719. Start_cwtoR_cw3: Start_cw => R_cw3
   modifiers: Esum_cw (lowers the rate), E_cw3
   rate = Start_cw * kstop_cw * E_cw3 / Esum_cw
   with kstop_cw = 2.48
720. Start_ccwtoR_ccw3: Start_ccw => R_ccw3
   modifiers: Esum_ccw (lowers the rate), E_ccw3
   rate = Start_ccw * kstop_cc * E_ccw3 / Esum_ccw
   with kstop_cc = 2.48
721. Start_cwtoR_cw4: Start_cw => R_cw4
   modifiers: Esum_cw (lowers the rate), E_cw4
   rate = Start_cw * kstop_cw * E_cw4 / Esum_cw
   with kstop_cw = 2.48
722. Start_ccwtoR_ccw4: Start_ccw => R_ccw4
   modifiers: Esum_ccw (lowers the rate), E_ccw4
   rate = Start_ccw * kstop_cc * E_ccw4 / Esum_ccw
   with kstop_cc = 2.48
723. Start_cwtoR_cw5: Start_cw => R_cw5
   modifiers: Esum_cw (lowers the rate), E_cw5
   rate = Start_cw * kstop_cw * E_cw5 / Esum_cw
   with kstop_cw = 2.48
724. Start_ccwtoR_ccw5: Start_ccw => R_ccw5
   modifiers: Esum_ccw (lowers the rate), E_ccw5
   rate = Start_ccw * kstop_cc * E_ccw5 / Esum_ccw
   with kstop_cc = 2.48
725. Start_cwtoR_cw6: Start_cw => R_cw6
   modifiers: Esum_cw (lowers the rate), E_cw6
   rate = Start_cw * kstop_cw * E_cw6 / Esum_cw
   with kstop_cw = 2.48
726. Start_ccwtoR_ccw6: Start_ccw => R_ccw6
   modifiers: Esum_ccw (lowers the rate), E_ccw6
   rate = Start_ccw * kstop_cc * E_ccw6 / Esum_ccw
   with kstop_cc = 2.48
727. Start_cwtoR_cw7: Start_cw => R_cw7
   modifiers: Esum_cw (lowers the rate), E_cw7
   rate = Start_cw * kstop_cw * E_cw7 / Esum_cw
   with kstop_cw = 2.48
728. Start_ccwtoR_ccw7: Start_ccw => R_ccw7
   modifiers: Esum_ccw (lowers the rate), E_ccw7
   rate = Start_ccw * kstop_cc * E_ccw7 / Esum_ccw
   with kstop_cc = 2.48
729. Start_cwtoR_cw8: Start_cw => R_cw8
   modifiers: Esum_cw (lowers the rate), E_cw8
   rate = Start_cw * kstop_cw * E_cw8 / Esum_cw
   with kstop_cw = 2.48
730. Start_ccwtoR_ccw8: Start_ccw => R_ccw8
   modifiers: Esum_ccw (lowers the rate), E_ccw8
   rate = Start_ccw * kstop_cc * E_ccw8 / Esum_ccw
   with kstop_cc = 2.48
731. Start_cwtoR_cw9: Start_cw => R_cw9
   modifiers: Esum_cw (lowers the rate), E_cw9
   rate = Start_cw * kstop_cw * E_cw9 / Esum_cw
   with kstop_cw = 2.48
732. Start_ccwtoR_ccw9: Start_ccw => R_ccw9
   modifiers: Esum_ccw (lowers the rate), E_ccw9
   rate = Start_ccw * kstop_cc * E_ccw9 / Esum_ccw
   with kstop_cc = 2.48
733. Start_cwtoR_cw10: Start_cw => R_cw10
   modifiers: Esum_cw (lowers the rate), E_cw10
   rate = Start_cw * kstop_cw * E_cw10 / Esum_cw
   with kstop_cw = 2.48
734. Start_ccwtoR_ccw10: Start_ccw => R_ccw10
   modifiers: Esum_ccw (lowers the rate), E_ccw10
   rate = Start_ccw * kstop_cc * E_ccw10 / Esum_ccw
   with kstop_cc = 2.48
735. Start_cwtoR_cw11: Start_cw => R_cw11
   modifiers: Esum_cw (lowers the rate), E_cw11
   rate = Start_cw * kstop_cw * E_cw11 / Esum_cw
   with kstop_cw = 2.48
736. Start_ccwtoR_ccw11: Start_ccw => R_ccw11
   modifiers: Esum_ccw (lowers the rate), E_ccw11
   rate = Start_ccw * kstop_cc * E_ccw11 / Esum_ccw
   with kstop_cc = 2.48
737. Start_cwtoR_cw12: Start_cw => R_cw12
   modifiers: Esum_cw (lowers the rate), E_cw12
   rate = Start_cw * kstop_cw * E_cw12 / Esum_cw
   with kstop_cw = 2.48
738. Start_ccwtoR_ccw12: Start_ccw => R_ccw12
   modifiers: Esum_ccw (lowers the rate), E_ccw12
   rate = Start_ccw * kstop_cc * E_ccw12 / Esum_ccw
   with kstop_cc = 2.48
739. Start_cwtoR_cw13: Start_cw => R_cw13
   modifiers: Esum_cw (lowers the rate), E_cw13
   rate = Start_cw * kstop_cw * E_cw13 / Esum_cw
   with kstop_cw = 2.48
740. Start_ccwtoR_ccw13: Start_ccw => R_ccw13
   modifiers: Esum_ccw (lowers the rate), E_ccw13
   rate = Start_ccw * kstop_cc * E_ccw13 / Esum_ccw
   with kstop_cc = 2.48
741. Start_cwtoR_cw14: Start_cw => R_cw14
   modifiers: Esum_cw (lowers the rate), E_cw14
   rate = Start_cw * kstop_cw * E_cw14 / Esum_cw
   with kstop_cw = 2.48
742. Start_ccwtoR_ccw14: Start_ccw => R_ccw14
   modifiers: Esum_ccw (lowers the rate), E_ccw14
   rate = Start_ccw * kstop_cc * E_ccw14 / Esum_ccw
   with kstop_cc = 2.48
743. Start_cwtoR_cw15: Start_cw => R_cw15
   modifiers: Esum_cw (lowers the rate), E_cw15
   rate = Start_cw * kstop_cw * E_cw15 / Esum_cw
   with kstop_cw = 2.48
744. Start_ccwtoR_ccw15: Start_ccw => R_ccw15
   modifiers: Esum_ccw (lowers the rate), E_ccw15
   rate = Start_ccw * kstop_cc * E_ccw15 / Esum_ccw
   with kstop_cc = 2.48
745. Start_cwtoR_cw16: Start_cw => R_cw16
   modifiers: Esum_cw (lowers the rate), E_cw16
   rate = Start_cw * kstop_cw * E_cw16 / Esum_cw
   with kstop_cw = 2.48
746. Start_ccwtoR_ccw16: Start_ccw => R_ccw16
   modifiers: Esum_ccw (lowers the rate), E_ccw16
   rate = Start_ccw * kstop_cc * E_ccw16 / Esum_ccw
   with kstop_cc = 2.48
747. Start_cwtoR_cw17: Start_cw => R_cw17
   modifiers: Esum_cw (lowers the rate), E_cw17
   rate = Start_cw * kstop_cw * E_cw17 / Esum_cw
   with kstop_cw = 2.48
748. Start_ccwtoR_ccw17: Start_ccw => R_ccw17
   modifiers: Esum_ccw (lowers the rate), E_ccw17
   rate = Start_ccw * kstop_cc * E_ccw17 / Esum_ccw
   with kstop_cc = 2.48
749. Start_cwtoR_cw18: Start_cw => R_cw18
   modifiers: Esum_cw (lowers the rate), E_cw18
   rate = Start_cw * kstop_cw * E_cw18 / Esum_cw
   with kstop_cw = 2.48
750. Start_ccwtoR_ccw18: Start_ccw => R_ccw18
   modifiers: Esum_ccw (lowers the rate), E_ccw18
   rate = Start_ccw * kstop_cc * E_ccw18 / Esum_ccw
   with kstop_cc = 2.48
751. Start_cwtoR_cw19: Start_cw => R_cw19
   modifiers: Esum_cw (lowers the rate), E_cw19
   rate = Start_cw * kstop_cw * E_cw19 / Esum_cw
   with kstop_cw = 2.48
752. Start_ccwtoR_ccw19: Start_ccw => R_ccw19
   modifiers: Esum_ccw (lowers the rate), E_ccw19
   rate = Start_ccw * kstop_cc * E_ccw19 / Esum_ccw
   with kstop_cc = 2.48
753. Start_cwtoR_cw20: Start_cw => R_cw20
   modifiers: Esum_cw (lowers the rate), E_cw20
   rate = Start_cw * kstop_cw * E_cw20 / Esum_cw
   with kstop_cw = 2.48
754. Start_ccwtoR_ccw20: Start_ccw => R_ccw20
   modifiers: Esum_ccw (lowers the rate), E_ccw20
   rate = Start_ccw * kstop_cc * E_ccw20 / Esum_ccw
   with kstop_cc = 2.48
755. Start_cwtoR_cw21: Start_cw => R_cw21
   modifiers: Esum_cw (lowers the rate), E_cw21
   rate = Start_cw * kstop_cw * E_cw21 / Esum_cw
   with kstop_cw = 2.48
756. Start_ccwtoR_ccw21: Start_ccw => R_ccw21
   modifiers: Esum_ccw (lowers the rate), E_ccw21
   rate = Start_ccw * kstop_cc * E_ccw21 / Esum_ccw
   with kstop_cc = 2.48
757. Start_cwtoR_cw22: Start_cw => R_cw22
   modifiers: Esum_cw (lowers the rate), E_cw22
   rate = Start_cw * kstop_cw * E_cw22 / Esum_cw
   with kstop_cw = 2.48
758. Start_ccwtoR_ccw22: Start_ccw => R_ccw22
   modifiers: Esum_ccw (lowers the rate), E_ccw22
   rate = Start_ccw * kstop_cc * E_ccw22 / Esum_ccw
   with kstop_cc = 2.48
759. Start_cwtoR_cw23: Start_cw => R_cw23
   modifiers: Esum_cw (lowers the rate), E_cw23
   rate = Start_cw * kstop_cw * E_cw23 / Esum_cw
   with kstop_cw = 2.48
760. Start_ccwtoR_ccw23: Start_ccw => R_ccw23
   modifiers: Esum_ccw (lowers the rate), E_ccw23
   rate = Start_ccw * kstop_cc * E_ccw23 / Esum_ccw
   with kstop_cc = 2.48
761. Start_cwtoR_cw24: Start_cw => R_cw24
   modifiers: Esum_cw (lowers the rate), E_cw24
   rate = Start_cw * kstop_cw * E_cw24 / Esum_cw
   with kstop_cw = 2.48
762. Start_ccwtoR_ccw24: Start_ccw => R_ccw24
   modifiers: Esum_ccw (lowers the rate), E_ccw24
   rate = Start_ccw * kstop_cc * E_ccw24 / Esum_ccw
   with kstop_cc = 2.48
763. Start_cwtoR_cw25: Start_cw => R_cw25
   modifiers: Esum_cw (lowers the rate), E_cw25
   rate = Start_cw * kstop_cw * E_cw25 / Esum_cw
   with kstop_cw = 2.48
764. Start_ccwtoR_ccw25: Start_ccw => R_ccw25
   modifiers: Esum_ccw (lowers the rate), E_ccw25
   rate = Start_ccw * kstop_cc * E_ccw25 / Esum_ccw
   with kstop_cc = 2.48
765. Start_cwtoR_cw26: Start_cw => R_cw26
   modifiers: Esum_cw (lowers the rate), E_cw26
   rate = Start_cw * kstop_cw * E_cw26 / Esum_cw
   with kstop_cw = 2.48
766. Start_ccwtoR_ccw26: Start_ccw => R_ccw26
   modifiers: Esum_ccw (lowers the rate), E_ccw26
   rate = Start_ccw * kstop_cc * E_ccw26 / Esum_ccw
   with kstop_cc = 2.48
767. Start_cwtoR_cw27: Start_cw => R_cw27
   modifiers: Esum_cw (lowers the rate), E_cw27
   rate = Start_cw * kstop_cw * E_cw27 / Esum_cw
   with kstop_cw = 2.48
768. Start_ccwtoR_ccw27: Start_ccw => R_ccw27
   modifiers: Esum_ccw (lowers the rate), E_ccw27
   rate = Start_ccw * kstop_cc * E_ccw27 / Esum_ccw
   with kstop_cc = 2.48
769. Start_cwtoR_cw28: Start_cw => R_cw28
   modifiers: Esum_cw (lowers the rate), E_cw28
   rate = Start_cw * kstop_cw * E_cw28 / Esum_cw
   with kstop_cw = 2.48
770. Start_ccwtoR_ccw28: Start_ccw => R_ccw28
   modifiers: Esum_ccw (lowers the rate), E_ccw28
   rate = Start_ccw * kstop_cc * E_ccw28 / Esum_ccw
   with kstop_cc = 2.48
771. Start_cwtoR_cw29: Start_cw => R_cw29
   modifiers: Esum_cw (lowers the rate), E_cw29
   rate = Start_cw * kstop_cw * E_cw29 / Esum_cw
   with kstop_cw = 2.48
772. Start_ccwtoR_ccw29: Start_ccw => R_ccw29
   modifiers: Esum_ccw (lowers the rate), E_ccw29
   rate = Start_ccw * kstop_cc * E_ccw29 / Esum_ccw
   with kstop_cc = 2.48
773. Start_cwtoR_cw30: Start_cw => R_cw30
   modifiers: Esum_cw (lowers the rate), E_cw30
   rate = Start_cw * kstop_cw * E_cw30 / Esum_cw
   with kstop_cw = 2.48
774. Start_ccwtoR_ccw30: Start_ccw => R_ccw30
   modifiers: Esum_ccw (lowers the rate), E_ccw30
   rate = Start_ccw * kstop_cc * E_ccw30 / Esum_ccw
   with kstop_cc = 2.48
775. Start_cwtoR_cw31: Start_cw => R_cw31
   modifiers: Esum_cw (lowers the rate), E_cw31
   rate = Start_cw * kstop_cw * E_cw31 / Esum_cw
   with kstop_cw = 2.48
776. Start_ccwtoR_ccw31: Start_ccw => R_ccw31
   modifiers: Esum_ccw (lowers the rate), E_ccw31
   rate = Start_ccw * kstop_cc * E_ccw31 / Esum_ccw
   with kstop_cc = 2.48
777. Start_cwtoR_cw32: Start_cw => R_cw32
   modifiers: Esum_cw (lowers the rate), E_cw32
   rate = Start_cw * kstop_cw * E_cw32 / Esum_cw
   with kstop_cw = 2.48
778. Start_ccwtoR_ccw32: Start_ccw => R_ccw32
   modifiers: Esum_ccw (lowers the rate), E_ccw32
   rate = Start_ccw * kstop_cc * E_ccw32 / Esum_ccw
   with kstop_cc = 2.48
779. Start_cwtoR_cw33: Start_cw => R_cw33
   modifiers: Esum_cw (lowers the rate), E_cw33
   rate = Start_cw * kstop_cw * E_cw33 / Esum_cw
   with kstop_cw = 2.48
780. Start_ccwtoR_ccw33: Start_ccw => R_ccw33
   modifiers: Esum_ccw (lowers the rate), E_ccw33
   rate = Start_ccw * kstop_cc * E_ccw33 / Esum_ccw
   with kstop_cc = 2.48
781. Start_cwtoR_cw34: Start_cw => R_cw34
   modifiers: Esum_cw (lowers the rate), E_cw34
   rate = Start_cw * kstop_cw * E_cw34 / Esum_cw
   with kstop_cw = 2.48
782. Start_ccwtoR_ccw34: Start_ccw => R_ccw34
   modifiers: Esum_ccw (lowers the rate), E_ccw34
   rate = Start_ccw * kstop_cc * E_ccw34 / Esum_ccw
   with kstop_cc = 2.48
783. Start_cwtoR_cw35: Start_cw => R_cw35
   modifiers: Esum_cw (lowers the rate), E_cw35
   rate = Start_cw * kstop_cw * E_cw35 / Esum_cw
   with kstop_cw = 2.48
784. Start_ccwtoR_ccw35: Start_ccw => R_ccw35
   modifiers: Esum_ccw (lowers the rate), E_ccw35
   rate = Start_ccw * kstop_cc * E_ccw35 / Esum_ccw
   with kstop_cc = 2.48
785. Start_cwtoR_cw36: Start_cw => R_cw36
   modifiers: Esum_cw (lowers the rate), E_cw36
   rate = Start_cw * kstop_cw * E_cw36 / Esum_cw
   with kstop_cw = 2.48
786. Start_ccwtoR_ccw36: Start_ccw => R_ccw36
   modifiers: Esum_ccw (lowers the rate), E_ccw36
   rate = Start_ccw * kstop_cc * E_ccw36 / Esum_ccw
   with kstop_cc = 2.48
787. Start_cwtoR_cw37: Start_cw => R_cw37
   modifiers: Esum_cw (lowers the rate), E_cw37
   rate = Start_cw * kstop_cw * E_cw37 / Esum_cw
   with kstop_cw = 2.48
788. Start_ccwtoR_ccw37: Start_ccw => R_ccw37
   modifiers: Esum_ccw (lowers the rate), E_ccw37
   rate = Start_ccw * kstop_cc * E_ccw37 / Esum_ccw
   with kstop_cc = 2.48
789. Start_cwtoR_cw38: Start_cw => R_cw38
   modifiers: Esum_cw (lowers the rate), E_cw38
   rate = Start_cw * kstop_cw * E_cw38 / Esum_cw
   with kstop_cw = 2.48
790. Start_ccwtoR_ccw38: Start_ccw => R_ccw38
   modifiers: Esum_ccw (lowers the rate), E_ccw38
   rate = Start_ccw * kstop_cc * E_ccw38 / Esum_ccw
   with kstop_cc = 2.48
791. Start_cwtoR_cw39: Start_cw => R_cw39
   modifiers: Esum_cw (lowers the rate), E_cw39
   rate = Start_cw * kstop_cw * E_cw39 / Esum_cw
   with kstop_cw = 2.48
792. Start_ccwtoR_ccw39: Start_ccw => R_ccw39
   modifiers: Esum_ccw (lowers the rate), E_ccw39
   rate = Start_ccw * kstop_cc * E_ccw39 / Esum_ccw
   with kstop_cc = 2.48
793. Start_cwtoR_cw40: Start_cw => R_cw40
   modifiers: Esum_cw (lowers the rate), E_cw40
   rate = Start_cw * kstop_cw * E_cw40 / Esum_cw
   with kstop_cw = 2.48
794. Start_ccwtoR_ccw40: Start_ccw => R_ccw40
   modifiers: Esum_ccw (lowers the rate), E_ccw40
   rate = Start_ccw * kstop_cc * E_ccw40 / Esum_ccw
   with kstop_cc = 2.48
795. Start_cwtoR_cw41: Start_cw => R_cw41
   modifiers: Esum_cw (lowers the rate), E_cw41
   rate = Start_cw * kstop_cw * E_cw41 / Esum_cw
   with kstop_cw = 2.48
796. Start_ccwtoR_ccw41: Start_ccw => R_ccw41
   modifiers: Esum_ccw (lowers the rate), E_ccw41
   rate = Start_ccw * kstop_cc * E_ccw41 / Esum_ccw
   with kstop_cc = 2.48
797. Start_cwtoR_cw42: Start_cw => R_cw42
   modifiers: Esum_cw (lowers the rate), E_cw42
   rate = Start_cw * kstop_cw * E_cw42 / Esum_cw
   with kstop_cw = 2.48
798. Start_ccwtoR_ccw42: Start_ccw => R_ccw42
   modifiers: Esum_ccw (lowers the rate), E_ccw42
   rate = Start_ccw * kstop_cc * E_ccw42 / Esum_ccw
   with kstop_cc = 2.48
799. Start_cwtoR_cw43: Start_cw => R_cw43
   modifiers: Esum_cw (lowers the rate), E_cw43
   rate = Start_cw * kstop_cw * E_cw43 / Esum_cw
   with kstop_cw = 2.48
800. Start_ccwtoR_ccw43: Start_ccw => R_ccw43
   modifiers: Esum_ccw (lowers the rate), E_ccw43
   rate = Start_ccw * kstop_cc * E_ccw43 / Esum_ccw
   with kstop_cc = 2.48
801. Start_cwtoR_cw44: Start_cw => R_cw44
   modifiers: Esum_cw (lowers the rate), E_cw44
   rate = Start_cw * kstop_cw * E_cw44 / Esum_cw
   with kstop_cw = 2.48
802. Start_ccwtoR_ccw44: Start_ccw => R_ccw44
   modifiers: Esum_ccw (lowers the rate), E_ccw44
   rate = Start_ccw * kstop_cc * E_ccw44 / Esum_ccw
   with kstop_cc = 2.48
803. SR587toSR373: SRI587 => SRI373
   rate = SRI587 * Ior * sigmaphi
   with Ior = 0, sigmaphi = 1.47e-20
804. SR373toSR510: SRI373 => SRI510
   rate = SRI373 * Iuv * sigmaphi
   with Iuv = 0, sigmaphi = 1.47e-20
805. SR373toSR587: SRI373 => SRI587
   rate = SRI373 * kr373
   with kr373 = 0.924
806. SR510toSR587: SRI510 => SRI587
   rate = SRI510 * kr510
   with kr510 = 8.66

Rules and equations
- M0 = 1 - M1
- meanAct = SRI587 * (M0 * a587M0 + M1 * a587M1) + SRI373 * (M0 * a373M0 + M1 * a373M1) + SRI510 * (M0 * a510M0 + M1 * a510M1)
- CheYP_cw = min(max, 0, meanAct, ymax)
- CheYP_ccw = min(max, 0, meanAct, ymax)
- CheBP = min(max, 0, meanAct, bmax)
- Csum_cw = C_cw0 + C_cw1 * exp(1 * C_cw) + C_cw2 * exp(2 * C_cw) + C_cw3 * exp(3 * C_cw) + C_cw4 * exp(4 * C_cw) + C_cw5 * exp(5 * C_cw) + C_cw6 * exp(6 * C_cw) + C_cw7 * exp(7 * C_cw) + C_cw8 * exp(8 * C_cw) + C_cw9 * exp(9 * C_cw) + C_cw10 * exp(10 * C_cw) + C_cw11 * exp(11 * C_cw) + C_cw12 * exp(12 * C_cw) + C_cw13 * exp(13 * C_cw) + C_cw14 * exp(14 * C_cw) + C_cw15 * exp(15 * C_cw) + C_cw16 * exp(16 * C_cw) + C_cw17 * exp(17 * C_cw) + C_cw18 * exp(18 * C_cw) + C_cw19 * exp(19 * C_cw) + C_cw20 * exp(20 * C_cw) + C_cw21 * exp(21 * C_cw) + C_cw22 * exp(22 * C_cw) + C_cw23 * exp(23 * C_cw) + C_cw24 * exp(24 * C_cw) + C_cw25 * exp(25 * C_cw) + C_cw26 * exp(26 * C_cw) + C_cw27 * exp(27 * C_cw) + C_cw28 * exp(28 * C_cw) + C_cw29 * exp(29 * C_cw) + C_cw30 * exp(30 * C_cw) + C_cw31 * exp(31 * C_cw) + C_cw32 * exp(32 * C_cw) + C_cw33 * exp(33 * C_cw) + C_cw34 * exp(34 * C_cw) + C_cw35 * exp(35 * C_cw) + C_cw36 * exp(36 * C_cw) + C_cw37 * exp(37 * C_cw) + C_cw38 * exp(38 * C_cw) + C_cw39 * exp(39 * C_cw) + C_cw40 * exp(40 * C_cw) + C_cw41 * exp(41 * C_cw) + C_cw42 * exp(42 * C_cw) + C_cw43 * exp(43 * C_cw) + C_cw44 * exp(44 * C_cw)
- Esum_cw = E_cw0 + E_cw1 + E_cw2 + E_cw3 + E_cw4 + E_cw5 + E_cw6 + E_cw7 + E_cw8 + E_cw9 + E_cw10 + E_cw11 + E_cw12 + E_cw13 + E_cw14 + E_cw15 + E_cw16 + E_cw17 + E_cw18 + E_cw19 + E_cw20 + E_cw21 + E_cw22 + E_cw23 + E_cw24 + E_cw25 + E_cw26 + E_cw27 + E_cw28 + E_cw29 + E_cw30 + E_cw31 + E_cw32 + E_cw33 + E_cw34 + E_cw35 + E_cw36 + E_cw37 + E_cw38 + E_cw39 + E_cw40 + E_cw41 + E_cw42 + E_cw43 + E_cw44
- Csum_ccw = C_ccw0 + C_ccw1 * exp(1 * C_cc) + C_ccw2 * exp(2 * C_cc) + C_ccw3 * exp(3 * C_cc) + C_ccw4 * exp(4 * C_cc) + C_ccw5 * exp(5 * C_cc) + C_ccw6 * exp(6 * C_cc) + C_ccw7 * exp(7 * C_cc) + C_ccw8 * exp(8 * C_cc) + C_ccw9 * exp(9 * C_cc) + C_ccw10 * exp(10 * C_cc) + C_ccw11 * exp(11 * C_cc) + C_ccw12 * exp(12 * C_cc) + C_ccw13 * exp(13 * C_cc) + C_ccw14 * exp(14 * C_cc) + C_ccw15 * exp(15 * C_cc) + C_ccw16 * exp(16 * C_cc) + C_ccw17 * exp(17 * C_cc) + C_ccw18 * exp(18 * C_cc) + C_ccw19 * exp(19 * C_cc) + C_ccw20 * exp(20 * C_cc) + C_ccw21 * exp(21 * C_cc) + C_ccw22 * exp(22 * C_cc) + C_ccw23 * exp(23 * C_cc) + C_ccw24 * exp(24 * C_cc) + C_ccw25 * exp(25 * C_cc) + C_ccw26 * exp(26 * C_cc) + C_ccw27 * exp(27 * C_cc) + C_ccw28 * exp(28 * C_cc) + C_ccw29 * exp(29 * C_cc) + C_ccw30 * exp(30 * C_cc) + C_ccw31 * exp(31 * C_cc) + C_ccw32 * exp(32 * C_cc) + C_ccw33 * exp(33 * C_cc) + C_ccw34 * exp(34 * C_cc) + C_ccw35 * exp(35 * C_cc) + C_ccw36 * exp(36 * C_cc) + C_ccw37 * exp(37 * C_cc) + C_ccw38 * exp(38 * C_cc) + C_ccw39 * exp(39 * C_cc) + C_ccw40 * exp(40 * C_cc) + C_ccw41 * exp(41 * C_cc) + C_ccw42 * exp(42 * C_cc) + C_ccw43 * exp(43 * C_cc) + C_ccw44 * exp(44 * C_cc)
- Esum_ccw = E_ccw0 + E_ccw1 + E_ccw2 + E_ccw3 + E_ccw4 + E_ccw5 + E_ccw6 + E_ccw7 + E_ccw8 + E_ccw9 + E_ccw10 + E_ccw11 + E_ccw12 + E_ccw13 + E_ccw14 + E_ccw15 + E_ccw16 + E_ccw17 + E_ccw18 + E_ccw19 + E_ccw20 + E_ccw21 + E_ccw22 + E_ccw23 + E_ccw24 + E_ccw25 + E_ccw26 + E_ccw27 + E_ccw28 + E_ccw29 + E_ccw30 + E_ccw31 + E_ccw32 + E_ccw33 + E_ccw34 + E_ccw35 + E_ccw36 + E_ccw37 + E_ccw38 + E_ccw39 + E_ccw40 + E_ccw41 + E_ccw42 + E_ccw43 + E_ccw44
- d(M1)/dt = kmeth - kdemeth * CheBP

Parameters
Ior = 0; Ibl = 0; Iuv = 0; kassR_cw = 0.5341; kdissR_cw = 0.9314; k10_cw = 810000; R_cw = 0.6; kassC_cw = 0.1177; kdissC_cw = 0.03338; k20_cw = 2.07e-09; C_cw = 0.6; ks_cw = 7
kstop_cw = 2.48; kassR_cc = 0.5341; kdissR_cc = 0.9314; k10_cc = 810000; R_cc = 0.6; kassC_cc = 0.1177; kdissC_cc = 0.03338; k20_cc = 2.07e-09; C_cc = 0.6; ks_cc = 7; kstop_cc = 2.48; kmeth = 0.0212
kdemeth = 0.0212; sigmaphi = 1.47e-20; kr373 = 0.924; kr510 = 8.66; a587M0 = 0; a587M1 = 30; a373M0 = -2.04; a373M1 = 1.1; a510M0 = 1; a510M1 = 518; kr360 = 0.577; kr540 = 0.21
a487M0 = -0.6; a487M1 = 1.1; a360M0 = 0; a360M1 = 250; a540M0 = 0; a540M1 = 250; ymax = 30; bmax = 3; tau1 = 0.02; taudelay = 2